enabled by TOS3 Scer
Organism: Saccharomyces cerevisiae S288C
Type: Gene Ontology causal activity model

Other statements:
- TOS3 (located in peroxisome) [PMID 36164978]

Gene products: TOS3